# TGF-beta receptor II-TGF-beta1 complex

Organism: Homo sapiens
Source: CORUM
Purification: comigration in non denaturing gel electrophoresis
Reference: PMID 16289576

TGF-beta 1 binds to TGF-beta receptor type II sequentially.

Subunits (2):
- TGFB1 (transforming growth factor beta 1): Transforming growth factor beta-1 proprotein; 1 copies
- TGFBR2 (transforming growth factor beta receptor 2): TGF-beta receptor type-2; 2 copies

Functions: protein binding; plasma membrane; transforming growth factor beta receptor signaling pathway; protein-containing complex assembly
